MNXR119894: 1-acylglycerophosphocholine O-acyltransferase

Reaction: a [glycerolipid]-lesquerolate + CoA = lesqueroloyl-CoA + a glycerolipid
Not balanced or not checked.
EC numbers: 2.3.1.23 (1-acylglycerophosphocholine O-acyltransferase)

The same reaction in each source database:
- MetaCyc RXN-16152: lesqueroloyl-CoA + a glycerolipid => a [glycerolipid]-lesquerolate + coenzyme A
